Reaction: Unknown (MNXM1104963) = 4-O-Methyl-D-glucuronoxylan (MNXM166465) + H2O (WATER)
Not balanced or not checked.
Compounds:
- Unknown (MNXM1104963; sabiorkM:7)
- 4-O-Methyl-D-glucuronoxylan (MNXM166465; sabiorkM:28884)
- H2O (WATER; mnx:WATER), H2O, charge 0, SMILES [H]O[H]

The same reaction in each source database:
- SABIO-RK: H2O + 4-O-Methyl-D-glucuronoxylan = Unknown

Names: glucuronoarabinoxylan endo-1,4-beta-xylanase
EC numbers: 3.2.1.136 (glucuronoarabinoxylan endo-1,4-beta-xylanase)
Source identifiers: SABIO-RK 13500
MetaNetX MNXR132084
